Organism: Homo sapiens

Regulation collected from pathway and interaction resources:
1. ATM (Serine-protein kinase ATM) acts on [this gene product] [SPIKE; PMID 17525332]
2. Signalling regulators without a cited paper, each acts on [this gene product]: CDK2 [PhosphoSite]
3. E2F4 (Transcription factor E2F4) regulates transcription of [this gene product] [HTRIdb; PMID 17531812]
4. FOXP3 (Forkhead box protein P3) regulates transcription of [this gene product] [HTRIdb; PMID 20554955]
5. Binding partners, no direction known: ABL1 [DOMINO, SPIKE; PMID 17474147]; ASH2L [HINT, HPRD, SPIKE; PMID 23995757, 26886794, 27563068, 32697937, 33961781, 16603732, 17145710]; CRK [DOMINO, SPIKE; PMID 17474147]; CXXC1 [SPIKE; PMID 18082152]; ESR1 [HPRD, SPIKE; PMID 16603732, 17145710]; FYN [DOMINO, SPIKE; PMID 17474147]; HEBP1 [KEGG]; KLF2 [KEGG]; MEN1 [DIP, ELM, HINT, HPRD; PMID 22327296, 23995757, 14992727]; NCK1 [DOMINO, SPIKE; PMID 17474147]; NCOA6 [HINT, IntAct; PMID 17021013, 19047629, 19433796]; NFE2L2 [KEGG]; PYGO2 [SPIKE; PMID 20937768]; RBBP5 [HINT, SPIKE; PMID 23995757, 27563068, 32697937, 33961781, 17145710]; SMAD1 [HPRD, SPIKE; PMID 15231748]; SMAD9 [HPRD, SPIKE; PMID 15231748]; WDR5 [ELM, HINT, IntAct, Lit-BM-17; PMID 22266653, 22665483, 18840606, 23995757, 24788516, 27563068, 33961781, 20305087, 26186194, 27705803]

Intercellular roles and location: intracellular, receptor

Target: KMT2B
Identifier: Q9UMN6
Protein name: Histone-lysine N-methyltransferase 2B